Candidate Homo sapiens genes, from OCR of the figure and alias matching: APC, FAS, FASLG, ICOSLG, ICOS, PTPRK, STAT3, SH2B3, PTPN2, IL18RAP, CTLA4, IFNG, CD80, IL1B, CCR3
Candidate Mus musculus genes, from OCR of the figure and alias matching: Apc, Fas, Icos, Ptprk, Stat3, Sh2b3, Ptpn2, Il18rap, Ctla4, Ifng, Cd80, Il1b, Ccr3

Caption: Immune cell types implied to be involved in celiac disease by pathway analyses. Gluten molecules, the environmental trigger of CD, are degraded into gliadins which in turn are modified by tissue transglutaminase (tTG) into deamidated gliadin (da-Gliadin). The latter peptides are presented to the immune system, resulting in activation of various immune cell types (according to pathway analyses, see text). For a more detailed description of the genes involved in these processes, see the text and reviews by Trynka et al. [] and Abadie et al. []. Abs, antibodies; FASLG, FAS ligand; ICOSLG, ICOS ligand; IEL, intra-epithelial lymphocytes
Paper: From genome-wide association studies to disease mechanisms: celiac disease as a model for autoimmune diseases. Vinod Kumar, et al. Semin Immunopathol. 2012 Jul;34(4):567-580. PMC3410018, F5
Pathway figure: Immune cell types implied to be involved in celiac disease by pathway analyses
